Acetylcysteine
Cavia porcellus, Comparative Toxicogenomics Database, MeSH D000111

Interactions in context:
- Acetylcysteine inhibits the reaction [2-chloroethyl ethyl sulfide results in increased activity of CASP2 protein] (PMID 12815614)
- Acetylcysteine inhibits the reaction [2-chloroethyl ethyl sulfide results in increased activity of CASP3 protein] (PMID 12815614)
- Acetylcysteine inhibits the reaction [2-chloroethyl ethyl sulfide results in increased activity of CASP8 protein] (PMID 12815614)
- Acetylcysteine inhibits the reaction [2-chloroethyl ethyl sulfide results in increased activity of CASP9 protein] (PMID 12815614)
- Acetylcysteine inhibits the reaction [2-chloroethyl ethyl sulfide results in decreased activity of CAT protein] (PMID 12815614)
- Acetylcysteine inhibits the reaction [Arsenic Trioxide results in increased oxidation of PTEN protein] (PMID 21097842)
- Acetylcysteine inhibits the reaction [2-chloroethyl ethyl sulfide results in increased activity of SMPD1 protein] (PMID 12815614)
- Acetylcysteine inhibits the reaction [2-chloroethyl ethyl sulfide results in increased activity of SMPD2 protein] (PMID 12815614)
- Acetylcysteine inhibits the reaction [2-chloroethyl ethyl sulfide results in increased expression of TNF protein] (PMID 12815614)
